# NDUFB11
Organism: Homo sapiens
Identifier: Q9NX14
Protein name: NADH dehydrogenase [ubiquinone] 1 beta subcomplex subunit 11, mitochondrial

Regulation collected from pathway and interaction resources:
1. ECSIT (Evolutionarily conserved signaling intermediate in Toll pathway, mitochondrial) acts on NDUFB11 [ACSN, HINT; PMID 15526035, 16200211, 16218961, 17344420, 20025615, 20816094, 24344204, 33961781]
2. NDUFAF1 (Complex I intermediate-associated protein 30, mitochondrial) acts on NDUFB11 [ACSN, HINT; PMID 15526035, 16200211, 16218961, 17344420, 20025615, 20816094, 24344204, 33961781]
3. Binding partners, no direction known: FATE1 [HuRI, IntAct; PMID 25416956, 32296183]; TIMMDC1 [HINT, HuRI, IntAct; PMID 33961781, 32296183]

Intercellular roles and location: intracellular, transmembrane, transmembrane predicted